SynGO synapse annotation of rab-10
GO-CAM causal activity model. Organism: Caenorhabditis elegans.
Rationale: Figure 1A: DCV secretion from cholinergic motoneurons was assayed using a transgenic strain (nuIs183) expressing the proneuropeptide NLP-21 tagged to YFP exclusively in dorsally projecting cholinergic motoneurons. This strain has been successfully used to assay DCV biogenesis and release. At the trans-Golgi, the proneuropeptide NLP-21-YFP fusion is packaged into DCVs, where it is subsequently processed into active neuropeptides and soluble YFP. YFP-labeled DCVs are then transported to axonal release sites. After fusion, the soluble YFP is released into the body cavity. Here, it is constitutively endocytosed by macrophage-like cells, called coelomocytes. The YFP fluorescence in coelomocytes can, therefore, be used as an indirect readout for DCV release. Figure 1B and S1: To identify Rabs that are regulating DCV release, all viable rab mutants were screened for defects in NLP-21-YFP secretion resulting in low coelomocytes fluorescence. As a positive control, we used unc-31/CAPS mutants, which are known to have defects in DCV release. Figure 1C: Expression of constitutively active RAB-10 Q68L mutant also led to strongly impaired DCV secretion, whereas DCV release was completely abolished in the rab-10 (ok1494) deletion mutants indicating that Rab10 plays a vital role in regulating DCV exocytosis. Figure S2: DCV secretion defect of rab-10 mutants was also confirmed using another DCV marker, the insulin-like neuropeptide INS-22-YFP. Figure S3: High-pressure freeze electron microscopic (HPF-EM) analysis showed normal DCV numbers at axonal release sites with a similar distribution and morphology compared with wild type. This indicates that Rab10 mutants do not affect the number of DCV but rather the secretion process. Figure S4: To demonstrate that the results derived from Figure 1 aren't due to disruption in coelomocyte function, rab-10 mutants were analyzed for the coelomocyte uptake of soluble Texas Red-conjugated BSA (TR-BSA) injected into the body cavity. Neither uptake nor the kinetics of endocytosis was affected in rab-10 mutants. Figure S5 D-F: In order to check if the defect in DCV exocytosis was cell-autonomous, tissue-specific knockdown of rab-10 by RNAi phenocopied the defect in NLP-21-YFP secretion with decreased YFP levels in coelomocytes. Furthermore, Transgenic lines expressing mCherry-Rab-10 exclusively in the DA/DB motoneurons rescued the DCV secretion defect in rab-10 mutants (Figure 1C-E). 20/01/2021 Dnyanada: Information on the species of the Rab10 cDNA used for generating genetic lines could not be retrieved. Hence, P91857 was chosen.. Experimental description: The rab10 gene was PCR amplified from a cDNA library (ProQuest; Invitrogen). all C. elegans rab genes were cloned and mutated via site-directed mutagenesis to generate dominant-active and dominant-negative variants. The following are the list of dominant-active mutations that were introduced: rab-1 Q70L, rab-2 Q65L, rab-3 Q81L, rab-5 Q78L, rab-6.1 Q70L, rab-6.2 Q69L, rab-7 Q68L, rab-8 Q67L, rab-10 Q68L, and rab-11.1 Q70L. The following are the list of dominant-negative mutations that were introduced: rab-1 25N, rab-2 S20N, rab-3 T36N, rab-5 S33N, rab-6.1 T25N, rab-6.2 T24N, rab-7 T23N, rab-8 T22N, rab-10 T23N, and rab-11.1 S25N. All mutated rab genes were cloned into the pGBKT7 vector as bait.

Annotated activities:
1. activity of rab-10 [RNAi, immunodetection assay, knockout, wide-field fluorescence microscopy: PMID 23100538]
   part of: presynaptic dense core vesicle exocytosis (occurs in cholinergic synapse) [PMID 23100538]

Gene products: rab-10